brasilane E biosynthetic gene cluster (FunBGCs FBGC00163)

Organism: Annulohypoxylon truncatum CBS 140778
Core enzymes: TC (Class1)

Genes, in cluster order
- braA (QOE88883.1; 375 aa, +): terpene synthase BraA
- braB (QOE88884.1; 421 aa, -): glycosyltransferase BraB
- braC (QOE88885.1; 504 aa, +): cytochrome P450 monooxygenase BraC. EC 1.14.14.1

References: PMID 32936132, doi:10.1039/d0cc03950k